# PLSCR2, phospholipid scramblase 2 (Homo sapiens)

Lipid-related gene in the LIPID MAPS Proteome Database (LMP006689). Gene ID 57047. UniProt Q9NRY7.

Synonyms: -
Map Location: 3q24
Summary: This gene encodes a member of the phospholipid scramblase family. Phospholipid scramblases are membrane proteins that mediate calcium-dependent, non-specific movement of plasma membrane phospholipids and phosphatidylserine exposure. The encoded protein contains a low affinity calcium binding motif and may play a role in blood coagulation and apoptosis. Alternatively spliced transcript variants encoding multiple isoforms have been observed for this gene. [provided by RefSeq, Jan 2011]